Reactions and enzymes of one metabolic pathway
- pantoate-beta-alanine ligase (AMP-forming) (EC 6.3.2.1) [Saccharomyces cerevisiae S288C PAN6; Escherichia coli K-12 panC; Arabidopsis thaliana At5g48840; Bacillus subtilis subsp. subtilis str. 168 panC]: ATP + (R)-pantoate + beta-alanine = AMP + diphosphate + (R)-pantothenate
   note: natural substrates
   ids: KEGG R02473; MetaCyc PANTOATE-BETA-ALANINE-LIG-RXN; SABIO-RK 2406; BRENDA BR101
- 2-dehydropantoate 2-reductase (EC 1.1.1.169) [Saccharomyces cerevisiae S288C PAN5; Escherichia coli K-12 panE; Arabidopsis thaliana KPR; Bacillus subtilis subsp. subtilis str. 168 panE]; ketol-acid reductoisomerase (NADP+) (EC 1.1.1.86) [Saccharomyces cerevisiae S288C ILV5; Escherichia coli K-12 ilvC; Arabidopsis thaliana At3g58610; Bacillus subtilis subsp. subtilis str. 168 ilvC]: (R)-pantoate + NADP+ = 2-dehydropantoate + NADPH + H+
   note: natural substrates
   ids: KEGG R02472; MetaCyc 2-DEHYDROPANTOATE-REDUCT-RXN; SABIO-RK 2405; BRENDA BR29231,BS187414,BS434963
- pantoate kinase (EC 2.7.1.169): ATP + (R)-pantoate = ADP + (R)-4-phosphopantoate
   note: natural substrates
   ids: KEGG R09378; MetaCyc RXN-11782; SABIO-RK 15739; BRENDA BR49258,BS407155
- pantoate-beta-alanine ligase (ADP-forming) (EC 6.3.2.44): ATP + (R)-pantoate + beta-alanine = ADP + phosphate + (R)-pantothenate
   note: natural substrates
   ids: MetaCyc RXN-14175; BRENDA BR50564
- 4-phosphopantoate-beta-alanine ligase (EC 6.3.2.36): ATP + (R)-4-phosphopantoate + beta-alanine = AMP + diphosphate + (R)-4'-phosphopantothenate
   note: natural substrates
   ids: KEGG R09379; MetaCyc RXN-11781; BRENDA BR49268,BS407112
- 3-methyl-2-oxobutanoate hydroxymethyltransferase (EC 2.1.2.11) [Saccharomyces cerevisiae S288C ECM31; Escherichia coli K-12 panB; Arabidopsis thaliana KPHMT1, KPHMT2; Bacillus subtilis subsp. subtilis str. 168 panB]: 5,10-methylenetetrahydrofolate + 3-methyl-2-oxobutanoate + H2O = tetrahydrofolate + 2-dehydropantoate
   note: multi-step reaction; natural substrates, multi-step reaction
   ids: KEGG R01226; MetaCyc 3-CH3-2-OXOBUTANOATE-OH-CH3-XFER-RXN; SABIO-RK 1455; BRENDA BR43940
Gene names in square brackets are Swiss-Prot proteins with that EC number.

Pathway: pantothenate biosynthesis (BRENDA pathway; reactions matched in BKMS-react)